Pathway: L-tryptophan biosynthesis
Organism: Methanoregula boonei (strain DSM 21154 / JCM 14090 / 6A8)

Class: Amino-acid biosynthesis

Sub-pathway: L-tryptophan from chorismate
Step 2 of 5: Anthranilate phosphoribosyltransferase, gene trpD (Mboo_0226), UniProt A7I4T7, EC 2.4.2.18
  N-(5-phospho-beta-D-ribosyl)anthranilate + diphosphate = 5-phospho-alpha-D-ribose 1-diphosphate + anthranilate [RHEA:11768]
  Cofactors: Mg(2+)
  Evidence for the pathway: by sequence model
Step 3 of 5: N-(5'-phosphoribosyl)anthranilate isomerase, gene trpF (Mboo_0224), UniProt A7I4T5, EC 5.3.1.24
  N-(5-phospho-beta-D-ribosyl)anthranilate = 1-(2-carboxyphenylamino)-1-deoxy-D-ribulose 5-phosphate [RHEA:21540]
  Evidence for the pathway: by sequence model
Step 5 of 5: Tryptophan synthase alpha chain, gene trpA (Mboo_0222), UniProt A7I4T3, EC 4.2.1.20
  (1S,2R)-1-C-(indol-3-yl)glycerol 3-phosphate + L-serine = D-glyceraldehyde 3-phosphate + L-tryptophan + H2O [RHEA:10532]
  Evidence for the pathway: by sequence model
